Variant: FATP4 mutation
KEGG variant 10999v1, Homo sapiens
Type: Loss of function
Gene: SLC27A4  long-chain fatty acid transport protein 4

[Variations]
- mutations; OmimVar: 604194

[Networks]
- Cornified envelope formation (nt06545)

[Diseases]
- Ichthyosis prematurity syndrome (H00741)

[References]
- Klar J et al. Mutations in the fatty acid transport protein 4 gene cause the ichthyosis prematurity syndrome. Am J Hum Genet 85:248-53 (2009) PMID:19631310
